Caption: K +/Na +homeostasis in higher plants. Plant root cells generally absorb Na+/K+ from soil through different channels (NSCCs, AKT1, LCT1, CCC), transporters (KUP/HAK/KT and HKT) and apoplastic. Channel permeations and apoplastic are the main pathways of Na+ influx under salt stress. In the SOS pathway Na+ crosses the plasma membrane to the apoplast or soil solution and the NHX1 partitions Na+ within vacuole and jointly regulate the cytosol Na+ concentrations and play a vital role in response to salt stress. AtHKT1;1, OsHKT1;5, TaHKT1;5 and TmHKT1;4/5 retrieve Na+ from the xylem into xylem parenchyma cell and prevent the shoot from damage caused by Na+ over-accumulation. It is hypothesized that AtHKT1;1 mediates recycling Na+ from the shoot to root through removal of Na+ from the xylem and loading Na+ into the phloem sieves. These processes assure a normal K+/Na+ homeostasis and maintain a high K+/Na+ ratio to rescue plants when suffering from salt stress. NSCC, nonselective cation channels; CCC, cation-Cl − co-transporter; LCT, low-affinity cation transporter; SOS1, salt overly sensitive 1; NHX1, Na+/H+ antiporter 1.
Paper: Model of Cation Transportation Mediated by High-Affinity Potassium Transporters (HKTs) in Higher Plants. Yi Su, et al. Biol Proced Online. 2015;17:1. PMC4334588, F1
Pathway figure: K +/Na +homeostasis in higher plants
